Relations of Homo sapiens AMIGO1 in Comparative Toxicogenomics Database, through Pathway Commons
This database curates links between chemicals and genes. Its gene-to-gene pairs are inferred by rule, often only because both genes are linked to the same chemical, so the cited papers may not show a direct effect.

AMIGO1 has its expression controlled by NOG [PMID 27188386].
AMIGO1 is affected by 17beta-estradiol [PMID 31614463]; FR900359 [PMID 37730182]; N(alpha)-methyl-L-tryptophan [PMID 31054353]; Resveratrol [PMID 23557933]; acrylamide [PMID 32763439]; all-trans-retinoic acid [PMID 33167477]; amiodarone [PMID 19774075]; benzo[a]pyrene [PMID 27901495]; bisphenol A [PMID 29275510, 30816183]; cisplatin [PMID 27392435]; dorsomorphin [PMID 27188386]; doxorubicin [PMID 29803840]; nickel atom [PMID 25583101]; ozone [PMID 35430440]; trichostatin A [PMID 24935251]; triclosan [PMID 30510588]; urethane [PMID 28818685]; valproic acid [PMID 23179753, 27188386, 28001369, 29154799].